Organism: Borreliella afzelii (strain PKo) (Borrelia afzelii)

Member: S-adenosylmethionine:tRNA ribosyltransferase-isomerase, gene queA (BAPKO_0020), UniProt Q0SPE3, EC 2.4.99.17
  7-aminomethyl-7-carbaguanosine(34) in tRNA + S-adenosyl-L-methionine = epoxyqueuosine(34) in tRNA + adenine + L-methionine + 2 H(+) [RHEA:32155]
  Location: Cytoplasm
  Function: Transfers and isomerizes the ribose moiety from AdoMet to the 7-aminomethyl group of 7-deazaguanine (preQ1-tRNA) to give epoxyqueuosine (oQ-tRNA).
  Evidence for the pathway: by sequence model

Pathway: tRNA-queuosine biosynthesis (trna modification) in Borreliella afzelii (strain PKo) (Borrelia afzelii).
